Prephenate biosynthesis in Mycobacterium bovis (strain ATCC BAA-935 / AF2122/97)

Class: Metabolic intermediate biosynthesis

Sub-pathway: prephenate from chorismate
Step 1 of 1: Intracellular chorismate mutase, gene BQ2027_MB0973C, UniProt P64768, EC 5.4.99.5
  chorismate = prephenate [RHEA:13897]
  Regulation: The formation of the complex with AroG activates the chorismate mutase activity.
  Location: Cytoplasm
  Function: Catalyzes the Claisen rearrangement of chorismate to prephenate. Probably involved in the aromatic amino acid biosynthesis.
  Evidence for the pathway: by similarity
